CYC1: pathway-derived functional interactions
Reactome functional interaction network. Organism: Homo sapiens.

- CYC1 acts on [catalysis] CYCS.
- CYC1 is acted on by [activation] BCS1L, LETM1, TTC19.
- CYC1 is acted on by [catalysis, same complex, shared input] MT-CYB, UQCRB, UQCRQ.
- CYC1 is acted on by [catalysis, shared input] UQCC3.
- CYC1 is functionally linked, without direction, to [same complex, shared input] UQCR10, UQCR11, UQCRC1, UQCRC2, UQCRFS1, UQCRH.